# SHOX (SHOX homeobox)

Organism: Homo sapiens
Source: OmniPath curated transcription factor targets

Targets, with the resources that list them (3):
- FGFR3 (fibroblast growth factor receptor 3): CollecTRI, DoRothEA, TRRUST; PMID 21273290
- NPPB (natriuretic peptide B): CollecTRI, DoRothEA, ExTRI, SIGNOR, TRRUST; PMID 17881654, 24421874
- ACAN (aggrecan): CollecTRI, DoRothEA, ExTRI, TRRUST; PMID 21262861, 24421874
